MNXR142963: Fecosterol ester yeast specific exchange

Reaction: Fecosterol ester (yeast specific) [side 1] = Fecosterol ester (yeast specific) [side 2]
Mass and charge balanced. Transport between compartments.

The same reaction in each source database:
- BiGG EX_fecostest_SC_e (Fecosterol ester yeast specific exchange): Fecosterol ester  yeast specific C1695H2995O101 [model boundary] = Fecosterol ester  yeast specific C1695H2995O101 [extracellular]
